Curated chemical-gene interactions, Comparative Toxicogenomics Database
Organism: Homo sapiens

The compound analog binds to protein:
- AR, PGR (PMID 16039525)

The compound binds to protein:
- AR, PGR (PMID 16039525)

The compound analog results in decreased expression of protein:
- CDKN1A, SKP2 (PMID 16039525)

The compound affects the expression of protein:
- CDKN1A (PMID 16039525)

The compound analog results in increased expression of protein:
- CDKN1B (PMID 16039525)

The compound results in increased expression of protein:
- CDKN1B (PMID 16039525)

The compound results in increased cleavage of protein:
- PARP1 (PMID 16039525)

The compound results in decreased expression of protein:
- SKP2 (PMID 16039525)

Compound: (3-(4-(bis(2-chloroethyl)amino)phenyl)-3-propyl)carbamic acid 2-(6-(17-hydroxy-13-methyl-3-oxo-2,3,6,7,8,11,12,13,14,15,16,17-dodecahydro-1H-cyclopenta(a)phenanthren-11-yl)hexylamino)ethyl ester (MeSH C513485)
